Peptidoglycan biosynthesis in Moranella endobia (strain PCIT)

Class: Cell wall biogenesis

Member: Probable peptidoglycan glycosyltransferase FtsW, gene ftsW (MEPCIT_218), UniProt F7XXN9, EC 2.4.99.28
  [GlcNAc-(1->4)-Mur2Ac(oyl-L-Ala-gamma-D-Glu-L-Lys-D-Ala-D-Ala)](n)-di-trans,octa-cis-undecaprenyl diphosphate + beta-D-GlcNAc-(1->4)-Mur2Ac(oyl-L-Ala-gamma-D-Glu-L-Lys-D-Ala-D-Ala)-di-trans,octa-cis-undecaprenyl diphosphate = [GlcNAc-(1->4)-Mur2Ac(oyl-L-Ala-gamma-D-Glu-L-Lys-D-Ala-D-Ala)](n+1)-di-trans,octa-cis-undecaprenyl diphosphate + di-trans,octa-cis-undecaprenyl diphosphate + H(+) [RHEA:23708]
  Location: Cell inner membrane; Multi-pass membrane protein
  Evidence for the pathway: by sequence model
